Pathway: ethylene biosynthesis via 2-oxoglutarate
Organism: Pseudomonas amygdali pv. sesami (Pseudomonas syringae pv. sesami)

Class: Alkene biosynthesis

Member: 2-oxoglutarate-dependent ethylene/succinate-forming enzyme, gene efe, UniProt Q9Z377, EC 1.13.12.19, 1.14.20.7
  2-oxoglutarate + O2 + 2 H(+) = ethene + 3 CO2 + H2O [RHEA:31523]
  L-arginine + 2-oxoglutarate + O2 = guanidine + L-glutamate 5-semialdehyde + succinate + CO2 [RHEA:31535]
  Cofactors: Fe(2+)
  Function: Simultaneously catalyzes two reactions, namely formation of ethylene and of succinate from 2-oxoglutarate.
